# Pseudomonoyl-CoA
KEGG compound C22214

[Properties]
  Formula: C47H77N7O24P3SR

[Reactions]
  ATP + Pseudomonic acid <=> AMP + Diphosphate + Pseudomonoyl-CoA (R12495, EC 6.2.1.60)

[Comment]
  Generic compound in reaction hierarchy

[Cross-references]
  PubChem: 405226405
